Reaction: beta-D-glucose + octan-1-ol = octyl beta-D-glucose + H2O
Mass and charge balanced.
Compounds:
- beta-D-glucose (MNXM1364060; chebi:15903), C6H12O6, charge 0, SMILES OC[C@H]1O[C@@H](O)[C@H](O)[C@@H](O)[C@@H]1O
- octan-1-ol (MNXM2410; chebi:16188), C8H18O, charge 0, SMILES CCCCCCCCO
- octyl beta-D-glucose (MNXM65383; chebi:41128), C14H28O6, charge 0, SMILES CCCCCCCCO[C@@H]1O[C@H](CO)[C@@H](O)[C@H](O)[C@H]1O
- H2O (WATER; mnx:WATER), H2O, charge 0, SMILES [H]O[H]

The same reaction in each source database:
- SABIO-RK: H2O + N-Octyl-beta-D-glucoside = beta-D-Glucose + Octanol

Names: beta-glucosidase
EC numbers: 3.2.1.21 (beta-glucosidase)
Source identifiers: SABIO-RK 11823
MetaNetX MNXR130824
